CD147 reinforces [Ca2+]i oscillations and promotes oncogenic progression in hepatocellular carcinoma
CD147 reinforces [Ca2+]i oscillations and promotes oncogenic progression in hepatocellular carcinoma. Juan Tang, et al. Oncotarget. 2015 Oct 27;6(33):34831-34845. PMC4741493, F8

CD147 respectively activates two distinct signaling pathways to regulate [Ca2+]i oscillations. On the one hand, CD147 phosphorylates FAK and Src to promote the activation of the IP3R1 channel, which increases Ca2+ release from ER stores and enhances the amplitude of [Ca2+]i oscillations. On the other hand, CD147 activates CaMKP to inhibit PAK1 phosphorylation and subsequently PP2A activation. CD147-inactivated PP2A enhances phosphorylation of PLB and increases SERCA pump activity, thus accelerating ER Ca2+ refilling and enhancing the frequency of [Ca2+]i oscillations. Moreover, CD147-promoted ER Ca2+ release and refilling are tightly regulated by changing [Ca2+]i. Under low [Ca2+]i conditions, PTP-PEST-mediated FAK dephosphorylation is suppressed, thus facilitating CD147-mediated FAK signaling pathway activation and subsequently the activation of the IP3R1 channel. Meanwhile, low [Ca2+]i-inactivated CaMKII impairs CD147-induced CaMKP activation, thus blocking the activation of the SERCA pump by CD147. Therefore, CD147 may only induce IP3R1 channel activation under low [Ca2+]i conditions. However, under high [Ca2+]i conditions, activated CaMKII facilitates CD147-induced CaMKP pathway activation, thus promoting SERCA pump activity. Meanwhile, high [Ca2+]i-activated ERK1/2 promotes the dephosphorylation of FAK by PTP-PEST, thus antagonizing the phosphorylation of FAK by CD147 and subsequently blocking the activation of the IP3R1 channel by CD147. Therefore, CD147 may only induce SERCA pump activation under high [Ca2+]i conditions.
